Divergent pathways responsible for cerebral hypoperfusion in dementia
Aβ degradation or cerebral perfusion? Divergent effects of multifunctional enzymes. J. Scott Miners, et al. Front Aging Neurosci. 2014;6:238. PMC4160973, F2

Divergent pathways responsible for cerebral hypoperfusion in dementia. Our observations on human post-mortem brain tissue suggest that (A) in AD, cerebral hypoperfusion is mediated in part by elevated ECE-1/-2 and ACE in the cerebral cortex in AD in response to accumulating Aβ, whereas (B) in DLB, cerebral hypoperfusion is mediated by reduced vessel density in association with a reduction in VEGF expression, possibly in response to α-syn accumulation mediated by ischemia. In each pathway a vicious cycle ensues that accelerates disease progression.
